EC 2.1.1.214: tRNA (guanine(10)-N(2))-methyltransferase

Reaction catalysed:
- guanosine(10) in tRNA + S-adenosyl-L-methionine = N(2)-methylguanosine(10) in tRNA + S-adenosyl-L-homocysteine + H(+)
Comments:
- In contrast to the archaeal enzyme EC 2.1.1.213, tRNA (guanine(10)-N(2))-methyltransferase from yeast does not catalyze the methylation from N(2)-methylguanine(10) to N(2)-dimethylguanine(10) in tRNA.
- Formerly EC 2.1.1.32.
Class: Transferases (EC 2.-.-.-) > Transferring one-carbon groups (EC 2.1.-.-) > Methyltransferases (EC 2.1.1.-)
Rhea reactions: guanosine(10) in tRNA + S-adenosyl-L-methionine = N(2)-methylguanosine(10) in tRNA + S-adenosyl-L-homocysteine + H(+) (RHEA:43128)

Swiss-Prot proteins (10 in 10 organisms):
- Bos taurus (Bovine): TRMT11 (Q05B63)
- Dictyostelium discoideum (Social amoeba): trmt11 (Q54QA6)
- Gallus gallus (Chicken): TRMT11 (Q6YJI5)
- Homo sapiens (Human): TRMT11 (Q7Z4G4)
- Mus musculus (Mouse): Trmt11 (Q9CWH5)
- Pongo abelii (Sumatran orangutan) (Pongo pygmaeus abelii): TRMT11 (Q5R962)
- Rattus norvegicus (Rat): Trmt11 (Q7TNK6)
- Saccharomyces cerevisiae (strain ATCC 204508 / S288c) (Baker's yeast): TRM11 (Q12463)
- Schizosaccharomyces pombe (strain 972 / ATCC 24843) (Fission yeast): trm11 (O94636)
- Xenopus laevis (African clawed frog): trmt11.L (Q6NS23)
